MNXR164968: reaction in the MetaNetX namespace

Reaction: a [histone H3] N6,N6-dimethyl-L-lysine-27 + formaldehyde + CO2 + succinate = a [histone H3] N6,N6,N6-trimethyl-L-lysine-27 + 2-oxoglutarate + O2
Mass and charge balanced.
Compounds:
- a [histone H3] N6,N6-dimethyl-L-lysine-27 (MNXM1089740; metacycM:Histone-H3-K27m2), C8H17N2O*2, charge 1, SMILES [*]N[C@@H](CCCC[NH+](C)C)C([*])=O
- formaldehyde (MNXM1364673; chebi:16842), CH2O, charge 0, SMILES [H]C([H])=O
- CO2 (MNXM13; chebi:16526), CO2, charge 0, SMILES O=C=O
- succinate (MNXM25; chebi:30031), C4H4O4, charge -2, SMILES O=C([O-])CCC(=O)[O-]
- a [histone H3] N6,N6,N6-trimethyl-L-lysine-27 (MNXM1089741; metacycM:Histone-H3-K27m3), C9H19N2O*2, charge 1, SMILES [*]N[C@@H](CCCC[N+](C)(C)C)C([*])=O
- 2-oxoglutarate (MNXM1368744; chebi:16810), C5H4O5, charge -2, SMILES O=C([O-])CCC(=O)C(=O)[O-]
- O2 (MNXM735438; chebi:15379), O2, charge 0, SMILES O=O

The same reaction in each source database:
- MetaCyc RXN-20624: a [histone H3] N6,N6,N6-trimethyl-L-lysine-27 + 2-oxoglutarate + dioxygen => a [histone H3] N6,N6-dimethyl-L-lysine-27 + formaldehyde + succinate + CO2
